Expression of microRNAs and target proteins in skeletal muscle of rats selectively bred for high and low running capacity.
Expression of microRNAs and target proteins in skeletal muscle of rats selectively bred for high and low running capacity. Samuel K. Pinto, et al. Am J Physiol Endocrinol Metab. 2017 Sep 1;313(3):E335-E343. PMC6189633, F3

Pathway analysis of the 11 differentially expressed miRNAs between HCR and LCR rats and their 19 protein/mRNA targets within the mitochondrial dysfunction and tricarboxylic acid (TCA) cycle II (eukaryotic) pathways in skeletal muscle as predicted by the microRNA target filter of Qiagen’s Ingenuity Pathway Analysis. Relationships are either highly predicted by algorithms or experimentally observed in previous literature.

Automatic matches of the figure's words to Homo sapiens gene names (unchecked): CAT, APH1B, GPD2, TRAK1, CPT1A, LRRK2, GSR, COX5A, PSEN1, VDAC1, BACE1, ATPAF1, CS, PRDX3, MAPK9, CASP3, DLST
